2,3-bisphosphoglycerate-independent phosphoglycerate mutase (gene GPMI, UniProt A1AHE9, HMDBP13262); also called BPG-independent PGAM, Phosphoglyceromutase, iPGM

Organism: Escherichia coli APEC O1
EC: 5.4.2.12
Specific function: Catalyzes the interconversion of 2-phosphoglycerate and 3-phosphoglycerate.
Domains: Metalloenzyme (PF01676), iPGM_N (PF06415)

Pathways:
Biosynthesis of amino acids (map01230); Biosynthesis of secondary metabolites (map01110); Carbon metabolism (map01200); Glycine, serine and threonine metabolism (map00260); glycolysis; Glycolysis / Gluconeogenesis (map00010); Methane metabolism (map00680); Microbial metabolism in diverse environments (map01120)

Gene Ontology:
Biological process: glycolysis; glucose catabolic process
Cellular component: cytoplasm
Molecular function: manganese ion binding; 2,3-bisphosphoglycerate-independent phosphoglycerate mutase activity

References:
PMID 17293413